Hydrochloric acid
KEGG drug group DG00110

## Members
  D02057  Hydrochloric acid (JP18/USP)  <JP>
  D04390  Dilute hydrochloric acid (JP18); Hydrochloric acid lemonade (JP18)  <JP>

## Comment
  ATC code: A09AB03 B05XA13
